Pathway figure: The NFKB Signaling Pathway Inhibitor BAY11-7082 in the Replication of ASFV
Paper: Effects of the NF-κB Signaling Pathway Inhibitor BAY11-7082 in the Replication of ASFV. Qi Gao, et al. Viruses. 2022 Feb;14(2):297. PMC8877168, F4
Automatic matches of the figure's words to Homo sapiens gene names (unchecked): TH, MAG, REN, IL1B, NFKB2, CCL4, TNF, CFLAR, PTGS2, TRAF1, PLAU

Caption: NF-κB signaling pathway analysis after ASFV infection. (A) Analysis of protein network interaction of differential genes. (B) Venn diagram of differentially expressed genes in the NF-κB signaling pathway after 3 h and 12 h infection with ASFV. (C) Variation in the trend of differentially expressed genes in the NF-κB signaling pathway with an increase in ASFV infection duration.
